Dentin Particulate for Bone Regeneration: An In Vitro Study
Dentin Particulate for Bone Regeneration: An In Vitro Study. Giulia Brunello, et al. Int J Mol Sci. 2022 Aug;23(16):9283. PMC9408967, F9

Pathways expressed in DPSCs cultured on dentin surfaces. DPSCs cultured on DP gave rise to the production of a harder ECM than that obtained from xenogenic bone grafts. This greater external mechanoinduction acts on the commitment of stem cells, stimulating both the osteogenic pathway (by means of WNT signaling with the expression of miRNA 26a), and odontogenic phenotyping (thanks to miRNA 200 and SMAD1). Modified from Zhang et al. [].

Automatic matches of the figure's words to Homo sapiens gene names (unchecked): MSX1, RUNX2, CTNNB1, LPRS, LPRS6, APC
